Zeatin biosynthesis (pathway)

ModelSEED model template for microbial. Each reaction is followed by the functional roles that bring it into a model.

AMP + DMAPP <=> PPi + Isopentenyl-AMP (rxn02836; conditional)
H2O + Isopentenyl-AMP <=> Phosphate + Isopentenyl adenosine (rxn07858; gapfilling)
H2O + Isopentenyl adenosine <=> D-Ribose + N6-Dimethylallyladenine (rxn07861; gapfilling)
S-Adenosyl-L-methionine + N6-Dimethylallyladenine <=> 5-Methylthioadenosine + Discadenine (rxn02645; conditional)
ATP + H+ + DMAPP <=> PPi + Isopentenyl-ATP (rxn07841; conditional)
H2O + Isopentenyl-ATP <=> Phosphate + H+ + Isopentenyl-ADP (rxn07850; gapfilling)
H2O + Isopentenyl-ADP <=> Phosphate + 2 H+ + Isopentenyl-AMP (rxn07851; gapfilling)
ADP + H+ + DMAPP <=> PPi + Isopentenyl-ADP (rxn07842; conditional)
H2O + trans-Zeatin riboside triphosphate <=> Phosphate + H+ + trans-Zeatin riboside diphosphate (rxn07852; conditional)
H2O + trans-Zeatin riboside diphosphate <=> Phosphate + 2 H+ + trans-Zeatin riboside monophosphate (rxn11694; gapfilling)
H2O + trans-Zeatin riboside monophosphate <=> Phosphate + trans-Zeatin riboside (rxn11696; gapfilling)
H2O + trans-Zeatin riboside <=> D-Ribose + Zeatin (rxn07862; gapfilling)
UDP-glucose + Zeatin <=> UDP + H+ + O-beta-D-Glucosylzeatin (rxn01527; conditional)
H2O + Dihydrozeatin riboside monophosphate <=> Phosphate + Dihydrozeatin riboside (rxn07860; gapfilling)
H2O + Dihydrozeatin riboside <=> D-Ribose + Dihydrozeatin (rxn07863; gapfilling)
UDP-glucose + Dihydrozeatin <=> UDP + H+ + Dihydrozeatin-O-glucoside (rxn07865; conditional)
H2O + cis-Zeatin riboside monophosphate <=> Phosphate + cis-Zeatin riboside (rxn07868; gapfilling)
H2O + cis-Zeatin riboside <=> D-Ribose + cis-Zeatin (rxn07869; gapfilling)
UDP-glucose + cis-Zeatin <=> UDP + H+ + cis-Zeatin-O-glucoside (rxn05022; conditional)
UDP-xylose + Zeatin <=> UDP + H+ + O-beta-D-Xyloxylzeatin (rxn01528; conditional)
Zeatin + O-Acetyl-L-serine <=> Acetate + H+ + Lupinate (rxn02247; conditional)
NADP + Dihydrozeatin <=> NADPH + H+ + Zeatin (rxn03972; conditional)
UDP-glucose + Zeatin <=> UDP + H+ + trans-Zeatin-7-beta-D-glucoside (rxn07864; conditional)
H2O + Isopentenyl adenosine <=> N6-Dimethylallyladenine + beta-D-Ribofuranose (rxn15717; gapfilling)